Curated chemical-gene interactions, Comparative Toxicogenomics Database
Organism: Mus musculus

The compound results in decreased expression of mRNA:
- Bmp7, Fgf1, Fgf2, Fgf3 (PMID 12421715)
- Dusp6, Lef1, Tbx3 (PMID 15255957)

The compound results in increased expression of mRNA:
- Bmp4, Fgf10, Fgf2, Fgf7 (PMID 12421715)
- Nanog (PMID 19937756)

The compound results in decreased phosphorylation of protein:
- Mapk1, Mapk3 (PMID 21997878)
- Fgfr3 (PMID 14871245)

The compound results in decreased activity of protein:
- Fgfr1 (PMID 12421715)

The compound results in increased expression of mRNA alternative form:
- Fgfr1 (PMID 12421715)

Interactions in context:
- BMPR2 protein modified form promotes the reaction [the compound inhibits the reaction [KITLG protein inhibits the reaction [FSHB protein results in increased abundance of Estradiol]]] (PMID 22366471)
- the compound promotes the reaction [BMPR2 protein modified form inhibits the reaction [KITLG protein inhibits the reaction [FSHB protein results in increased abundance of Estradiol]]] (PMID 22366471)
- the compound inhibits the reaction [KITLG protein inhibits the reaction [FSHB protein results in increased abundance of Estradiol]] (PMID 22366471)
- [2-(2-chloro-4-iodophenylamino)-N-cyclopropylmethoxy-3,4-difluorobenzamide co-treated with the compound co-treated with Chir 99021] results in decreased expression of HES5 mRNA (PMID 20865013)
- [2-(2-chloro-4-iodophenylamino)-N-cyclopropylmethoxy-3,4-difluorobenzamide co-treated with the compound co-treated with Chir 99021] results in decreased expression of NES mRNA (PMID 20865013)
- [2-(2-chloro-4-iodophenylamino)-N-cyclopropylmethoxy-3,4-difluorobenzamide co-treated with the compound co-treated with Chir 99021] results in decreased expression of SYP mRNA (PMID 20865013)
- [2-(2-chloro-4-iodophenylamino)-N-cyclopropylmethoxy-3,4-difluorobenzamide co-treated with the compound co-treated with Chir 99021] results in decreased expression of TUBB3 mRNA (PMID 20865013)

Effects on cell and tissue processes:
- the compound results in decreased epithelial cell fate commitment, in Neuroepithelial Cells, Cells, Cultured (PMID 21997878)
- the compound results in decreased protein poly-ADP-ribosylation, in Neuroepithelial Cells, Cells, Cultured (PMID 21997878)

Compound: SU 5402 (MeSH C105686)
